MNXR146850: NADH:ferricytochrome-b5 oxidoreductase

Reaction: NADH (MNXM10) + 2 Ferricytochrome b5 (MNXM726600) = 2 Ferrocytochrome b5 (MNXM726619) + NAD(+) (MNXM8)
Not balanced or not checked.
Compounds:
- NADH (MNXM10; chebi:57945), C21H27N7O14P2, charge -2, SMILES NC(=O)C1=CN([C@@H]2O[C@H](COP(=O)([O-])OP(=O)([O-])OC[C@H]3O[C@@H](N4C=NC5=C4N=CN=C5N)[C@H](O)[C@@H]3O)[C@@H](O)[C@H]2O)C=CC1
- Ferricytochrome b5 (MNXM726600; seedM:cpd11795)
- Ferrocytochrome b5 (MNXM726619; seedM:cpd11797)
- NAD(+) (MNXM8; chebi:57540), C21H26N7O14P2, charge -1, SMILES NC(=O)C1=CC=C[N+]([C@@H]2O[C@H](COP(=O)([O-])OP(=O)([O-])OC[C@H]3O[C@@H](N4C=NC5=C4N=CN=C5N)[C@H](O)[C@@H]3O)[C@@H](O)[C@H]2O)=C1
EC numbers: 1.6.2.2 (cytochrome-b5 reductase)

The same reaction in each source database:
- ModelSEED rxn05772 (NADH:ferricytochrome-b5 oxidoreductase; Cytochrome-b5 reductase; R00100): NADH + H+ + 2 Ferricytochrome b5 = NAD + 2 Ferrocytochrome b5
- ModelSEED rxn33695 (Cytochrome-b5 reductase; NADH:ferricytochrome-b5 oxidoreductase; rxn233_r): NADH + 2 Ferricytochrome b5 = NAD + H+ + 2 Ferrocytochrome b5
- ModelSEED rxn33697 (Cytochrome-b5 reductase; NADH:ferricytochrome-b5 oxidoreductase; rxn233_m): NADH + 2 Ferricytochrome b5 = NAD + H+ + 2 Ferrocytochrome b5
